Pathway: glycolysis
Organism: Coxiella burnetii (strain RSA 493 / Nine Mile phase I)

Class: Carbohydrate degradation

Sub-pathway: D-glyceraldehyde 3-phosphate and glycerone phosphate from D-glucose
Step 2 of 4: Glucose-6-phosphate isomerase, gene pgi (CBU_0848), UniProt Q83D91, EC 5.3.1.9
  alpha-D-glucose 6-phosphate = beta-D-fructose 6-phosphate [RHEA:11816]
  Location: Cytoplasm
  Evidence for the pathway: by sequence model
Step 3 of 4: ATP-dependent 6-phosphofructokinase, gene pfkA (CBU_0341), UniProt Q83EH9, EC 2.7.1.11
  beta-D-fructose 6-phosphate + ATP = beta-D-fructose 1,6-bisphosphate + ADP + H(+) [RHEA:16109]
  Cofactors: Mg(2+)
  Regulation: Allosterically activated by ADP and other diphosphonucleosides, and allosterically inhibited by phosphoenolpyruvate.
  Location: Cytoplasm
  Evidence for the pathway: by sequence model

Sub-pathway: D-glyceraldehyde 3-phosphate from glycerone phosphate
Step 1 of 1: Triosephosphate isomerase, gene tpiA (CBU_1450), UniProt Q83BQ3, EC 5.3.1.1
  D-glyceraldehyde 3-phosphate = dihydroxyacetone phosphate [RHEA:18585]
  Location: Cytoplasm
  Function: Involved in the gluconeogenesis. Catalyzes stereospecifically the conversion of dihydroxyacetone phosphate (DHAP) to D-glyceraldehyde-3-phosphate (G3P).
  Evidence for the pathway: by sequence model

Sub-pathway: pyruvate from D-glyceraldehyde 3-phosphate
Step 2 of 5: Phosphoglycerate kinase, gene pgk (CBU_1782), UniProt Q83AU6, EC 2.7.2.3
  (2R)-3-phosphoglycerate + ATP = (2R)-3-phospho-glyceroyl phosphate + ADP [RHEA:14801]
  Location: Cytoplasm
  Evidence for the pathway: by sequence model
Step 3 of 5: 2,3-bisphosphoglycerate-independent phosphoglycerate mutase, gene gpmI (CBU_1536), UniProt Q83BH2, EC 5.4.2.12
  (2R)-2-phosphoglycerate = (2R)-3-phosphoglycerate [RHEA:15901]
  Cofactors: Mn(2+)
  Function: Catalyzes the interconversion of 2-phosphoglycerate and 3-phosphoglycerate.
  Evidence for the pathway: by sequence model
Step 4 of 5: Enolase, gene eno (CBU_1674), UniProt Q83B44, EC 4.2.1.11
  (2R)-2-phosphoglycerate = phosphoenolpyruvate + H2O [RHEA:10164]
  Cofactors: Mg(2+)
  Location: Cytoplasm. Secreted. Cell surface
  Function: Catalyzes the reversible conversion of 2-phosphoglycerate (2-PG) into phosphoenolpyruvate (PEP). It is essential for the degradation of carbohydrates via glycolysis.
  Evidence for the pathway: by sequence model
